D-Glucuronate 1-phosphate (cpd03191) in ModelSEED biochemistry

formula C6H9O10P, charge -2, mass 272.0

BiGG glcur1p

Formed in:
- ATP + Glucuronate <=> ADP + D-Glucuronate 1-phosphate (rxn01077)
- D-Glucuronate 1-phosphate [inside] <=> D-Glucuronate 1-phosphate [outside] (rxn08621)
- H2O + UDPglucuronate <=> H+ + UMP + D-Glucuronate 1-phosphate (rxn09355, EC 3.6.1.45)
Consumed in:
- UTP + D-Glucuronate 1-phosphate <=> PPi + UDPglucuronate (rxn01006)
- H2O + D-Glucuronate 1-phosphate <=> Phosphate + H+ + Glucuronate (rxn08684)